Pathway: selenocysteinyl-tRNA(Sec) biosynthesis
Organism: Geobacillus sp. (strain WCH70)

Class: Aminoacyl-tRNA biosynthesis

Sub-pathway: L-seryl-tRNA(Sec) from L-serine and tRNA(Sec)
Step 1 of 1: Serine--tRNA ligase, gene serS (GWCH70_0014), UniProt C5D340, EC 6.1.1.11
  tRNA(Ser) + L-serine + ATP = L-seryl-tRNA(Ser) + AMP + diphosphate + H(+) [RHEA:12292]
  tRNA(Sec) + L-serine + ATP = L-seryl-tRNA(Sec) + AMP + diphosphate + H(+) [RHEA:42580]
  Location: Cytoplasm
  Evidence for the pathway: by sequence model
